PPIA (peptidylprolyl isomerase A (cyclophilin A))
Signalling relations curated in SPIKE. Organism: Homo sapiens.

- Interacts with: H2AX (IP) [PMID 20000738]; YWHAZ [PMID 15161933]; SUPT5H (Y2H) [PMID 16169070, 17145710]; PRR13 (Y2H) [PMID 16189514, 17145710]; PRSS23 (IP) [PMID 16169070]; PPP3CA (IP) [PMID 16189514]; PPP3R1 (IP) [PMID 16189514]; PTPRN (Y2H) [PMID 16273344, 17145710]; RB1 (IP) [PMID 16189514]; S100A8 (IP) [PMID 16169070]; GRB2 (Y2H) [PMID 17145710]; APP (Y2H) [PMID 17145710]